Target: KMT5B
Organism: Homo sapiens
Identifier: Q4FZB7
Protein name: Histone-lysine N-methyltransferase KMT5B

Regulation collected from pathway and interaction resources:
1. FRG1 (Protein FRG1) inhibits KMT5B [SIGNOR; PMID 23720823]

Intercellular roles and location: intracellular, receptor